Type: synthetic organic

Targets:
- phosphatidylinositol-4,5-bisphosphate 3-kinase catalytic subunit alpha [PIK3CA] (inhibitor, inhibition; pIC50 7.2; human; PMID 16127437)
- phosphatidylinositol-4,5-bisphosphate 3-kinase catalytic subunit beta [PIK3CB] (inhibitor, inhibition; pIC50 6.6; human; PMID 16127437)
- phosphatidylinositol-4,5-bisphosphate 3-kinase catalytic subunit delta [PIK3CD] (inhibitor, inhibition; pIC50 6.5; human; PMID 16127437)
- phosphatidylinositol-4,5-bisphosphate 3-kinase catalytic subunit gamma [PIK3CG] (inhibitor, inhibition; pIC50 8.1; human; PMID 16127437)

Ligand: PI 3-Kg inhibitor